Mitochondrial copper transport pathways to cytochrome C oxidase subunits

Organism: Plasmodium falciparum 3D7
Source: Malaria Parasite Metabolic Pathways (MPMP)

Proteins in the map:
- CcO: PF3D7_0825600 (cytochrome c oxidase assembly factor 5, putative); PF3D7_1025600 (COX17 cytochrome c oxidase copper chaperone, putative); PF3D7_1201800 (COX19 cytochrome c oxidase assembly protein, putative); PF3D7_1422000 (COX14 cytochrome c oxidase assembly protein cox14, putative); PF3D7_1435000 (cytochrome c oxidase assembly protein cox15)
- CcO (EC 1.9.3.1): PF3D7_0927800 (COX5B cytochrome c oxidase subunit 5B, putative); PF3D7_0928000 (COX6b cytochrome c oxidase subunit 6B, putative); PF3D7_1361700 (cytochrome c oxidase subunit 2a, putative); PF3D7_1430900 (cytochrome c oxidase subunit 2b, putative); PF3D7_1475300 (COX11 cytochrome c oxidase assembly protein putative); mal_mito_2 (COX 1 cytochrome c oxidase subunit I)
- Ccs1 (EC 3.4.21.92): PF3D7_1436800 (ATP-dependent Clp protease proteolytic subunit)
- Cmc1: PF3D7_0729600 (cox assembly mitochondrial protein, putative)
- Cox11 (EC 1.9.3.1): PF3D7_1475300 (COX11 cytochrome c oxidase assembly protein putative)
- Cox17: PF3D7_0708900 (protein SCO1, putative)
- Cox19: PF3D7_1402200 (cytochrome c oxidase subunit apicox19, putative, apicox19)
- Cox23: PF3D7_0708700 (cytochrome c oxidase subunit 4, putative, Cox4)
- Pet191: PF3D7_0825600 (cytochrome c oxidase assembly factor 5, putative)
- Pic2: PF3D7_1202200 (mitochondrial phosphate carrier protein, MPC)
- Sco1: PF3D7_0708900 (protein SCO1, putative)

Category: Physiology > Mitochondrial functions
